Pathway: L-proline biosynthesis
Organism: Thermotoga maritima (strain ATCC 43589 / DSM 3109 / JCM 10099 / NBRC 100826 / MSB8)

Class: Amino-acid biosynthesis

Sub-pathway: L-glutamate 5-semialdehyde from L-glutamate
Step 1 of 2: Glutamate 5-kinase, gene proB (TM_0294), UniProt Q9WYD0, EC 2.7.2.11
  L-glutamate + ATP = L-glutamyl 5-phosphate + ADP [RHEA:14877]
  Location: Cytoplasm
  Evidence for the pathway: by sequence model
Step 2 of 2: Gamma-glutamyl phosphate reductase, gene proA (TM_0293), UniProt Q9WYC9, EC 1.2.1.41
  L-glutamate 5-semialdehyde + phosphate + NADP(+) = L-glutamyl 5-phosphate + NADPH + H(+) [RHEA:19541]
  Location: Cytoplasm
  Evidence for the pathway: by sequence model
